KRAM_NECTARY_MLN/MMN_UP
Arabidopsis thaliana, PlantGSEA

Up -regulated genes displaying differential expression between mature and immature lateral nectaries-MLN/MMN. (Table S9 PubmedID:19604393)

Collection: Literature

Genes (142):
AAE11, ABCA2, ABCB21, ABCC3, ADT5, AGL44, AGP9, AHL1, ALPHA DOX2, AT1G01300, AT1G02190, AT1G05170, AT1G10650, AT1G11170, AT1G15400, AT1G35170, AT1G35180, AT1G51340, AT1G56320, AT1G65370, AT1G65690, AT1G68440, AT1G69860, AT1G70680, AT1G75170,
AT1G78780, AT2G12190, AT2G17500, AT2G21180, AT2G21185, AT2G21640, AT2G26440, AT2G33520, AT2G40120, AT3G02500, AT3G06330, AT3G10320, AT3G14240, AT3G17160, AT3G23170, AT3G47650, AT3G57950, AT3G60780, AT3G61900, AT4G01410, AT4G12410, AT4G17560, AT4G17840, AT4G24700, AT4G25300,
AT4G25310, AT4G27657, AT4G27660, AT4G33560, AT5G02580, AT5G04780, AT5G13720, AT5G24580, AT5G24990, AT5G25020, AT5G38710, AT5G43180, AT5G45650, AT5G45950, AT5G46160, AT5G47050, AT5G50100, AT5G50120, AT5G52330, AT5G52970, AT5G54660, AT5G59690, AT5G59970, AT5G61340, BBX19,
BEE1, BGLU17, BGLU28, bZIP6, CCA1, CDEF1, CDF3, CGLD27, CHUP1, CLO4, CNGC10, Cpn60beta2, CXE12, CYCD3;3, CYP89A5, CYP89A6, CYTC6A, DWF1, ECT8, ELP, ENDO3, EXPA15, FRA8, FTSH8, GDPD2,
GPAT5, GTR2, HAM4, HB-1, HCF173, HIPP25, Hop3, HSP70, HTB2, IBH1, MEE47, MYB32, MYB57, MYB7, NAC080, NAC100, NAP5, NPY3, NUDT11, OBP1, PA2, PAL4, PDS1, PGIP2, PTAC12,
PTR3, RLP54, RTFL5, RVE8, SAUR9, scpl41, scpl48, sks4, SPD1, SQE6, SULTR1;2, SWEET8, TGA4, VSR6, WRKY17, WRKY27, XTH30
